Pathway figure: Piperine Provides Neuroprotection against Kainic Acid-Induced Neurotoxicity via Maintaining NGF Signalling Pathway
Paper: Piperine Provides Neuroprotection against Kainic Acid-Induced Neurotoxicity via Maintaining NGF Signalling Pathway. Ting-Yang Hsieh, et al. Molecules. 2022 May;27(9):2638. PMC9104445, F8
Text mining of the figure suggests these Homo sapiens genes: NGF, MMP7, MMP9
Text mining of the figure suggests these Mus musculus genes: Ngf, Mmp7, Mmp9

Caption: Schematic diagram representing the neuroprotective effects of piperine in the hippocampus of rats induced by KA. Piperine pretreatment ameliorates glutamate hyperactivity, upregulates NGF expression by increasing MMP7 levels and decreasing MMP9 levels, and enhances TrkA and Akt/GSK3β activation, which prevents KA-induced neuronal loss and maintains memory function. Arrows indicate KA-induced regulation, and T-bars indicate piperine-mediated inhibitory effects.
